(R)-pantothenate biosynthesis in Escherichia coli O127:H6 (strain E2348/69 / EPEC)

Class: Cofactor biosynthesis

Sub-pathway: (R)-pantoate from 3-methyl-2-oxobutanoate
Step 1 of 2: 3-methyl-2-oxobutanoate hydroxymethyltransferase, gene panB (E2348C_0137), UniProt B7UII2, EC 2.1.2.11
  (6R)-5,10-methylene-5,6,7,8-tetrahydrofolate + 3-methyl-2-oxobutanoate + H2O = 2-dehydropantoate + (6S)-5,6,7,8-tetrahydrofolate [RHEA:11824]
  Cofactors: Mg(2+)
  Location: Cytoplasm
  Evidence for the pathway: by sequence model

Sub-pathway: beta-alanine from L-aspartate
Step 1 of 1: Aspartate 1-decarboxylase, gene panD (E2348C_0134), UniProt B7UIH9, EC 4.1.1.11
  L-aspartate + H(+) = beta-alanine + CO2 [RHEA:19497]
  Cofactors: pyruvate
  Location: Cytoplasm
  Function: Catalyzes the pyruvoyl-dependent decarboxylation of aspartate to produce beta-alanine.
  Evidence for the pathway: by sequence model

Sub-pathway: (R)-pantothenate from (R)-pantoate and beta-alanine
Step 1 of 1: Pantothenate synthetase, gene panC (E2348C_0136), UniProt B7UII1, EC 6.3.2.1
  (R)-pantoate + beta-alanine + ATP = (R)-pantothenate + AMP + diphosphate + H(+) [RHEA:10912]
  Location: Cytoplasm
  Function: Catalyzes the condensation of pantoate with beta-alanine in an ATP-dependent reaction via a pantoyl-adenylate intermediate.
  Evidence for the pathway: by sequence model
